Relations of Homo sapiens coenzyme A in INOH, through Pathway Commons
The pairs below are inferred automatically from reactions and complexes. Any citations are for those, not for the pair itself. Where INOH names a whole class, such as kinases, every member is listed, tested or not.

coenzyme A is produced from ADP; Orthophosphate; carbon dioxide.